Relations of Homo sapiens AARS2 in KEGG, through Pathway Commons
The pairs below are inferred automatically from reactions and complexes. Any citations are for those, not for the pair itself.

AARS2 catalyses a step that follows the step catalysed by ABAT; AGXT [PMID 6783036]; BCAT2; KYNU [PMID 9180257]; NFS1 [PMID 10639125, 12785837, 12886008, 12947415, 12970193, 15779907 and 17 more]; SCLY; TAT.
AARS2 catalyses a step that precedes the step catalysed by ACSL4; ACSM5; ACSS2; ADK; ADPGK; ASNS; ASS1; CARNS1; DCK; FBP1; GMPS; HLCS; LIPT1; NADSYN1; NME1; NME1-NME2; NME2; NME3; NME4; NME5; NME6; NME7; NT5C; PAPSS2; PKLR.
AARS2 catalyses a step that precedes the step catalysed by PKM; PPCS; SEPHS1; SLC27A5.